Ortholog: protein phosphatase slingshot
KEGG ortholog K05766
Symbol: SSH
EC: 3.1.3.16, 3.1.3.48

Pathways:
Axon guidance (map04360)
Regulation of actin cytoskeleton (map04810)

Functional classification:
KEGG Orthology (KO) > Brite Hierarchies > Protein families: metabolism > Protein phosphatases and associated proteins
Enzymes > 3. Hydrolases > 3.1  Acting on ester bonds > 3.1.3  Phosphoric-monoester hydrolases > 3.1.3.16  protein-serine/threonine phosphatase
Enzymes > 3. Hydrolases > 3.1  Acting on ester bonds > 3.1.3  Phosphoric-monoester hydrolases > 3.1.3.48  protein-tyrosine-phosphatase
Protein phosphatases and associated proteins > Protein tyrosine phosphatases (PTPs) > Class I PTPs (Dual specificity phosphatases) > Slingshots

Genes in model organisms:
Homo sapiens (human): SSH1, SSH3, SSH2
Mus musculus (house mouse): Ssh1, Ssh2, Ssh3
Drosophila melanogaster (fruit fly): ssh
Rattus norvegicus (rat): Ssh2, Ssh1, Ssh3
Danio rerio (zebrafish): ssh1a, si:ch211-203d1.3, ssh2a, ssh2b, ssh1b

Cross-references:
GO: 0008138 0004725

References:
Ohta Y et al. Differential activities, subcellular distribution and tissue expression patterns of three members of Slingshot family phosphatases that dephosphorylate cofilin. Genes Cells 8:811-24 (2003) doi:10.1046/j.1365-2443.2003.00678.x
